Kinetic measurements of one enzymatic reaction
Picea sitchensis: (+)-sabinene synthase (EC 4.2.3.110), TPS-sab (F1CKJ1). Source: An integrated genomic, proteomic and biochemical analysis of (+)-3-carene biosynthesis in Sitka spruce (Picea sitchensis) genotypes that are resistant or susceptible to white pine weevil (PMID 21323772).
  - forward direction; tissue stem; recombinant; pH 7.2, 30 °C; concentration(Geranyl diphosphate) 1e-06 to 3e-05 M, kcat/Km(Geranyl diphosphate) 2.5e+05 M^-1 s^-1, concentration(unknown compound) 2e-09 to 3.7e-09 M, kcat 0.89 ± 0.03 s^-1, Km(Geranyl diphosphate) 3.59e-06 ± 6.1e-08 M, Vmax 1.35e-05 ± 4.5e-07 mol s^-1 g^-1
  - forward direction; tissue stem; recombinant; pH 7.2, 30 °C; Km(Geranyl diphosphate) 3.67e-06 ± 2e-07 M, Vmax 1.45e-05 ± 1.8e-06 mol s^-1 g^-1, kcat 0.96 ± 0.12 s^-1, kcat/Km(Geranyl diphosphate) 2.6e+05 M^-1 s^-1, concentration(Geranyl diphosphate) 1e-06 to 3e-05 M, concentration(unknown compound) 2e-09 to 3.7e-09 M
Salvia officinalis: (+)-sabinene synthase (EC 4.2.3.110), O81193. Source: Monoterpene synthases from common sage (Salvia officinalis). cDNA isolation, characterization, and functional expression of (+)-sabinene synthase, 1,8-cineole synthase, and (+)-bornyl diphosphate synthase (PMID 9614092).
  - forward direction; tissue leaf; cofactor Mg2+; rate law Michaelis-Menten; recombinant; pH 7.1, 31 °C; concentration(Mg2+) 0.01 M, Km(Geranyl diphosphate) 7.4e-06 M, concentration(Geranyl diphosphate) 4.5e-07 to 4.5e-05 M

Reaction: Geranyl diphosphate <-> Diphosphate + (+)-Sabinene (SABIO-RK)
KEGG Reaction: R09966
MetaNetX Reaction: MNXR150722
Rhea Reaction: 32550 32549 32548 32547
MetaCyc Reaction: RXN-12982